Organisms with evidence: Thauera aromatica, Rhodopseudomonas palustris, Syntrophus aciditrophicus
Source: MetaCyc
The source copy stores no step order; order and directions below are inferred from shared metabolites.

Reaction steps:
1. benzoyl-CoA + 2 reduced ferredoxin [iron-sulfur] cluster + 2 ATP + 2 H2O => cyclohex-1,5-diene-1-carbonyl-CoA + 2 oxidized ferredoxin [iron-sulfur] cluster + 2 ADP + 2 phosphate (EC 1.3.7.8)
   enzyme: benzoyl-CoA reductase [Thauera aromatica], encoded by bcrA (O87876) + bcrB (O87875) + bcrC (O87874) + bcrD (O87877); cofactors: a [4Fe-4S] iron-sulfur cluster, Mg2+
   enzyme: benzoyl-CoA reductase [Rhodopseudomonas palustris], encoded by badD (O07460) + badE (O07461) + badF (O07462) + badG (O07463)
   enzyme: benzoyl-CoA reductase [Syntrophus aciditrophicus], encoded by SYN_02587 (SYNAS_02220); cofactors: FAD
2. cyclohex-1,5-diene-1-carbonyl-CoA + a reduced electron-transfer flavoprotein <=> cyclohex-1-ene-1-carbonyl-CoA + an oxidized electron-transfer flavoprotein + H+ (EC 1.3.8.10)
   enzyme: cyclohex-1-ene-1-carbonyl-CoA dehydrogenase [Syntrophus aciditrophicus], encoded by SYN_02587 (SYNAS_02220); cofactors: FAD
3. cyclohex-1-ene-1-carbonyl-CoA + H2O => 2-hydroxy-cyclohexane-1-carbonyl-CoA (EC 4.2.1.-)
   enzyme: cyclohex-1-ene-1-carboxyl-CoA hydratase [Rhodopseudomonas palustris], encoded by badK (O07453)
4. 2-hydroxy-cyclohexane-1-carbonyl-CoA + NAD+ => H+ + 2-ketocyclohexane-1-carbonyl-CoA + NADH
   enzyme: 2-hydroxycyclohexanecarboxyl-CoA dehydrogenase [Rhodopseudomonas palustris], encoded by badH (O07457); cofactors: NAD+
5. 2-ketocyclohexane-1-carbonyl-CoA + H2O => H+ + pimeloyl-CoA (EC 3.7.1.-)
   enzyme: 2-ketocyclohexanecarboxyl-CoA hydrolase [Rhodopseudomonas palustris], encoded by badI (O07456)
6. pimeloyl-CoA + NAD+ => H+ + NADH + 6-carboxyhex-2-enoyl-CoA (EC 1.3.1.62)
   enzyme: pimeloyl-CoA dehydrogenase [Rhodopseudomonas palustris], encoded by pimD (Q6N3I1) + pimC (Q6N3I0)
7. 6-carboxyhex-2-enoyl-CoA + H2O => 3-hydroxypimeloyl-CoA
   enzyme: 6-carboxyhex-2-enoyl-CoA hydratase [Rhodopseudomonas palustris], encoded by pimF (Q6N3H7)
8. 3-hydroxypimeloyl-CoA + NAD+ <=> H+ + NADH + 3-oxopimeloyl-CoA (EC 1.1.1.259)
   no enzyme is linked to this step in the database
9. 3-oxopimeloyl-CoA + coenzyme A <=> glutaryl-CoA + acetyl-CoA (EC 2.3.1.-)
   enzyme: 3-oxopimeloyl-CoA:CoA acetyltransferase [Rhodopseudomonas palustris], encoded by pimB (Q6N3H9)

Genes (16): bcrA, bcrB, bcrC, bcrD, badD, badE, badF, badG, SYN_02587, badK, badH, badI, pimD, pimC, pimF, pimB

The pathway described above is: benzoyl-CoA degradation III (anaerobic)

Identifier: P321-PWY
Synonyms: anaerobic benzoyl-CoA degradation
Pathway class: Benzoyl-CoA Degradation
Expected taxonomic range: Bacteria
